Hoxb8: innate immunity interactions
Curated in InnateDB. Organism: Mus musculus.

Phc1 interacts with Hoxb8 (physical association; Hoxb8 dna). chromatin immunoprecipitation assay, embryo, PMID 16024804
Phc2 interacts with Hoxb8 (physical association; Hoxb8 dna). chromatin immunoprecipitation assay, embryo, PMID 16024804